Organism: Campylobacter jejuni (strain RM1221)

Sub-pathway: isopentenyl diphosphate from 1-deoxy-D-xylulose 5-phosphate
Step 1 of 6: 1-deoxy-D-xylulose 5-phosphate reductoisomerase, gene dxr (CJE1535), UniProt Q5HT65, EC 1.1.1.267
  1-deoxy-D-xylulose 5-phosphate + NADPH + H(+) => 2-C-methyl-D-erythritol 4-phosphate + NADP(+) [RHEA:13717]
  Cofactors: Mg(2+), Mn(2+)
  Evidence for the pathway: by sequence model
Step 2 of 6: Bifunctional enzyme IspD/IspF, gene ispDF (CJE1779), UniProt Q5HSI4, EC 2.7.7.60, 4.6.1.12
  2-C-methyl-D-erythritol 4-phosphate + CTP + H(+) = 4-CDP-2-C-methyl-D-erythritol + diphosphate [RHEA:13429]
  4-CDP-2-C-methyl-D-erythritol 2-phosphate = 2-C-methyl-D-erythritol 2,4-cyclic diphosphate + CMP [RHEA:23864]
  Cofactors: a divalent metal cation
  Evidence for the pathway: by sequence model
Step 3 of 6: 4-diphosphocytidyl-2-C-methyl-D-erythritol kinase, gene ispE (CJE1247), UniProt Q5HU00, EC 2.7.1.148
  4-CDP-2-C-methyl-D-erythritol + ATP = 4-CDP-2-C-methyl-D-erythritol 2-phosphate + ADP + H(+) [RHEA:18437]
  Evidence for the pathway: by sequence model
Step 4 of 6: Bifunctional enzyme IspD/IspF, gene ispDF (CJE1779), UniProt Q5HSI4, EC 2.7.7.60, 4.6.1.12
  2-C-methyl-D-erythritol 4-phosphate + CTP + H(+) = 4-CDP-2-C-methyl-D-erythritol + diphosphate [RHEA:13429]
  4-CDP-2-C-methyl-D-erythritol 2-phosphate = 2-C-methyl-D-erythritol 2,4-cyclic diphosphate + CMP [RHEA:23864]
  Cofactors: a divalent metal cation
  Function: Bifunctional enzyme that catalyzes the formation of 4-diphosphocytidyl-2-C-methyl-D-erythritol from CTP and 2-C-methyl-D-erythritol 4-phosphate (MEP) (IspD), and catalyzes the conversion of 4-diphosphocytidyl-2-C-methyl-D-erythritol 2-phosphate (CDP-ME2P) to 2-C-methyl-D-erythritol 2,4-cyclodiphosphate (ME-CPP) with a corresponding release of cytidine 5-monophosphate (CMP) (IspF).
  Evidence for the pathway: by sequence model
Step 5 of 6: 4-hydroxy-3-methylbut-2-en-1-yl diphosphate synthase (flavodoxin), gene ispG (CJE0785), UniProt Q5HV95, EC 1.17.7.3
  (2E)-4-hydroxy-3-methylbut-2-enyl diphosphate + oxidized [flavodoxin] + H2O + 2 H(+) = 2-C-methyl-D-erythritol 2,4-cyclic diphosphate + reduced [flavodoxin] [RHEA:43604]
  Cofactors: [4Fe-4S] cluster
  Function: Converts 2C-methyl-D-erythritol 2,4-cyclodiphosphate (ME-2,4cPP) into 1-hydroxy-2-methyl-2-(E)-butenyl 4-diphosphate.
  Evidence for the pathway: by sequence model
Step 6 of 6: 4-hydroxy-3-methylbut-2-enyl diphosphate reductase, gene ispH (CJE0973), UniProt Q5HUR4, EC 1.17.7.4
  isopentenyl diphosphate + 2 oxidized [2Fe-2S]-[ferredoxin] + H2O = (2E)-4-hydroxy-3-methylbut-2-enyl diphosphate + 2 reduced [2Fe-2S]-[ferredoxin] + 2 H(+) [RHEA:24488]
  dimethylallyl diphosphate + 2 oxidized [2Fe-2S]-[ferredoxin] + H2O = (2E)-4-hydroxy-3-methylbut-2-enyl diphosphate + 2 reduced [2Fe-2S]-[ferredoxin] + 2 H(+) [RHEA:24825]
  Cofactors: [4Fe-4S] cluster
  Evidence for the pathway: by sequence model

Pathway: isopentenyl diphosphate biosynthesis via DXP pathway (isoprenoid biosynthesis) in Campylobacter jejuni (strain RM1221).
